# SMCR8
Type: protein
Organism: Homo sapiens
Identifier: Q8TEV9
Protein name: Guanine nucleotide exchange protein SMCR8

Targets:
- SMCR8 down-regulates the activity of ULK1 by binding. PMID 28195531
- SMCR8 up-regulates the quantity of WIPI2 by transcriptional regulation. PMID 28169830
- SMCR8 down-regulates the quantity of ULK1 by transcriptional regulation. PMID 28195531